One subsystem of Canto-Encalada2022-FBA of simultaneous degradation of ammonia and pollutants (BioModels BIOMD0000001061), a genome-scale metabolic model of Nitrosomonas europaea: 11 reactions and 11 genes.
The model assigns no subsystems; reactions are grouped by the KEGG pathway of their KEGG reaction, so a group may be only a fragment of its pathway.

1. 4-amino-4-deoxychorismate synthase, EC 2.6.1.85
   Chorismate + L-Glutamine -> 4-amino-4-deoxychorismate + L-Glutamate  (cytosol)
   Genes: ALW85_RS00085 and ALW85_RS11225
   Rhea 11672, 11673; KEGG R01716; MetaNetX MNXR95440

2. 4-aminobenzoate synthase, EC 4.1.3.38
   4-amino-4-deoxychorismate -> 4-Aminobenzoate + H+ + Pyruvate  (cytosol)
   Genes: ALW85_RS09575
   Rhea 16201, 16202; KEGG R05553; MetaNetX MNXR95436

3. Dihydropteroate synthase, EC 2.5.1.15
   4-Aminobenzoate + 6-hydroxymethyl-dihydropterin pyrophosphate -> Dihydropteroate + Diphosphate  (cytosol)
   Genes: ALW85_RS02795
   Rhea 19949, 19950; KEGG R03067; MetaNetX MNXR140085

4. Dihydrofolate synthase, EC 6.3.2.12, 6.3.2.17
   ATP + Dihydropteroate + L-Glutamate -> ADP + 7,8-Dihydrofolate + H+ + Phosphate  (cytosol)
   Genes: ALW85_RS03635
   Rhea 23584, 23585; KEGG R02237; MetaNetX MNXR140043

5. Dihydrofolate reductase, EC 1.5.1.3
   7,8-Dihydrofolate + H+ + Nicotinamide adenine dinucleotide phosphate - reduced <-> Nicotinamide adenine dinucleotide phosphate + 5,6,7,8-Tetrahydrofolate  (cytosol)
   Genes: ALW85_RS02990
   Rhea 15009, 15010; KEGG R00939; MetaNetX MNXR97401

6. TetrahydrofolateL glutamate gamma ligase  ADP forming, EC 6.3.2.17
   ATP + L-Glutamate + 5,6,7,8-Tetrahydrofolate <-> ADP + H+ + Phosphate + Tetrahydrofolyl Glu 2  (cytosol)
   Genes: ALW85_RS03635
   KEGG R00942; MetaNetX MNXR143412

7. Folate reductase, EC 1.5.1.3
   Folate + Nicotinamide adenine dinucleotide phosphate - reduced -> 7,8-Dihydrofolate + Nicotinamide adenine dinucleotide phosphate  (cytosol)
   Genes: ALW85_RS02990
   Rhea 31103, 31104; KEGG R02236; MetaNetX MNXR97400

8. Dihydroneopterin triphosphate pyrophosphatase, EC 3.6.1.67
   H2O + 2-Amino-4-hydroxy-6-(erythro-1,2,3-trihydroxypropyl)dihydropteridine triphosphate -> H+ + Diphosphate + Dihydroneopterin monophosphate  (cytosol)
   Genes: ALW85_RS11770 or ALW85_RS11575
   Rhea 25302, 25303; KEGG R04638; MetaNetX MNXR97680

9. Dihydroneopterin monophosphate dephosphorylase, EC 3.6.1.-
   H2O + Dihydroneopterin monophosphate -> Dihydroneopterin + Phosphate  (cytosol)
   Genes: ALW85_RS06855
   Rhea 25306, 25307; KEGG R04621; MetaNetX MNXR126238

10. Dihydroneopterin aldolase reversible, EC 4.1.2.25
   Dihydroneopterin <-> Glycolaldehyde + 6-hydroxymethyl dihydropterin  (cytosol)
   Genes: ALW85_RS01155
   Rhea 10540, 10541; KEGG R03504; MetaNetX MNXR125603

11. 6-hydroxymethyl-dihydropterin pyrophosphokinase, EC 2.7.6.3
   ATP + 6-hydroxymethyl dihydropterin -> 6-hydroxymethyl-dihydropterin pyrophosphate + AMP + H+  (cytosol)
   Genes: ALW85_RS00400
   Rhea 11412, 11413; KEGG R03503; MetaNetX MNXR100694

Genes: ALW85_RS00085, ALW85_RS11225, ALW85_RS02990, ALW85_RS03635, ALW85_RS02795, ALW85_RS00400, ALW85_RS11770, ALW85_RS11575, ALW85_RS09575, ALW85_RS01155, ALW85_RS06855

Subsystem: Folate biosynthesis